SERPINB3: innate immunity interactions
Curated in InnateDB. Organism: Homo sapiens.

MAPK8 physically interacts with SERPINB3 (physical interaction). antibody array, squamous epithelial cell, oral squamous cell carcinoma cell line, PMID 16549498; pull down, PMID 16549498
ZSCAN20 interacts with SERPINB3 (physical association). anti tag coimmunoprecipitation, epithelial cell, embryonic kidney cell line, PMID 26186194